# CG10671, CG10671 gene product from transcript CG10671-RA (Drosophila melanogaster)

Lipid-related gene in the LIPID MAPS Proteome Database (LMP008937). Gene ID 38596. UniProt Q9VRJ2.

Synonyms: Dmel\CG10671; FIT2; i136
Alternate names: CG10671; CG10671-PA; CG10671-PB
Map Location: 64C7-64C7
Similarity: Belongs to the FIT family. {ECO:0000305}.
Subcellular Location: Membrane {ECO:0000305}; Multi-pass membrane protein {ECO:0000305}.
GO process: lipid storage (ISS)
GO component: endoplasmic reticulum membrane (ISS); integral component of membrane (IEA)
Domains: Fat storage-inducing transmembrane protein